SMARCA2 (SWI/SNF related, matrix associated, actin dependent regulator of chromatin, subfamily a, member 2)
Signalling relations curated in SPIKE. Organism: Homo sapiens.

Member of: SWI/SNF (complex)
Upstream: ATM regulates (effect not stated) SMARCA2 by phosphorylation [Matsuoka 2007, PMID 17525332]
Upstream: PRKDC regulates (effect not stated) SMARCA2 by phosphorylation [Olsen 2010, PMID 20068231]
Upstream: CREB1 activates (+) SMARCA2 by transcription regulation. CREB1 TF target genes [Sherman 2010, PMID 20864035]
Interacts with: DDX5 (IP) [PMID 16341228]; MECP2 (Y2H) [PMID 17145710]; ACTL6B (Y2H) [PMID 12437990, 17145710]; GSK3B (Y2H) [PMID 17145710]; ARID1A (Y2H) [PMID 12200431, 17145710]; SMARCC2 (IP) [PMID 16713569]; SMARCD3 (Y2H) [PMID 17145710]; ARID1B (Y2H) [PMID 12200431, 17145710]; PRPF6 (Y2H) [PMID 16341228, 17145710]; BRCA1 (Y2H) [PMID 15034933]; UQCRC1 (Y2H) [PMID 17145710]; KHDRBS1 (Y2H) [PMID 17145710]